Organism: Homo sapiens
Modification: cleavage

Substrates and sites (the sources may list a subunit or partner of the modifying enzyme):
- C3: Arg671 [SIGNOR; PMID 31331124]; Arg748 [SIGNOR; PMID 31331124]
- C5: Arg677 [SIGNOR; PMID 31331124]; Arg751 [SIGNOR; PMID 26489954, 31331124]

Enzyme: C2
Protein name: Complement C2